A KEGG ortholog group

[Reactions catalysed]
- 2 L-Glutamate + NAD+ <=> L-Glutamine + 2-Oxoglutarate + NADH + H+ (R00093)

[Pathways]
- Alanine, aspartate and glutamate metabolism (map00250)
- Nitrogen metabolism (map00910)
- Metabolic pathways (map01100)
- Biosynthesis of secondary metabolites (map01110)
- Microbial metabolism in diverse environments (map01120)
- Biosynthesis of amino acids (map01230)

[Functional classification]
- Enzymes > 1. Oxidoreductases > 1.4  Acting on the CH-NH2 group of donors > 1.4.1  With NAD+ or NADP+ as acceptor > 1.4.1.14  this ortholog

This ortholog is glutamate synthase (NADH).
KEGG ortholog K00264
Symbol: GLT1
EC: 1.4.1.14

[Genes in model organisms]
- Drosophila melanogaster (fruit fly): CG9674
- Caenorhabditis elegans (nematode): W07E11.1
- Saccharomyces cerevisiae (budding yeast): GLT1
- Arabidopsis thaliana (thale cress): GLT1
- Schizosaccharomyces pombe (fission yeast): glt1
- Oryza sativa japonica (Japanese rice): 4324398, GLT2

[Cross-references]
- COG: COG0067 COG0069 COG0070 COG0493
- GO: 0016040

[References]
- Lancien M et al. Arabidopsis glt1-T mutant defines a role for NADH-GOGAT in the non-photorespiratory ammonium assimilatory pathway. Plant J 29:347-58 (2002) doi:10.1046/j.1365-313X.2002.01218.x
